Pathway figure: Model of recruitment of HLTF to the stalled fork in TS pathway
Paper: Structure of a Novel DNA-binding Domain of Helicase-like Transcription Factor (HLTF) and Its Functional Implication in DNA Damage Tolerance. , et al. J Biol Chem. 2015 May 22;290(21):13215-13223. PMC4505575, F4
Automatic matches of the figure's words to Homo sapiens gene names (unchecked): HLTF, FUS, PCNA

Caption: Model of recruitment of HLTF to the stalled fork in TS pathway. Colors represent the following proteins: ubiquitin (Ub), blue; RAD6 (R6), purple; RAD18 (R18), light blue; PCNA, gray; TLS polymerase (TLS Pol), red; UBC13 (U13), yellow; MMS2 (M2), brown; HLTF, pink; and ZRANB3 (Z3), green. Primer and template strands are shown by green and blue lines, respectively. DNA damage in the template strand is shown by the red triangle. The asterisk indicates the 3′-end of the primer strand recognized by the HIRAN domain of HLTF. A, RAD6-RAD18 mono-ubiquitinates PCNA to activate TLS. TLS polymerase, which possesses a ubiquitin-binding domain and a PCNA-interacting motif, is recruited to the damaged site by interaction with mono-ubiquitinated PCNA and performs DNA synthesis. B, the exposed 3′-end may be sensed by the HIRAN domain of HLTF when TLS fails due to severe DNA damage. The Lys-164 of PCNA is poly-ubiquitinated by MMS2-UBC13-HLTF and RAD6-RAD18 complexes. The Lys-63-linked poly-ubiquitin chain of PCNA recruits ZRANB3, another SWI/SNF helicase, to facilitate the fork regression. The HIRAN domain may also be involved in the unwinding of the primer-template DNA.
